# Nitrous oxide
KEGG compound C00887
Also called: Dinitrogen monoxide; Dinitrogen oxide; N2O

Properties:
- Formula: N2O
- Exact mass: 44.0011
- Mol weight: 44.01

Reactions:
- 2 Nitric oxide + 2 Ferrocytochrome c + 2 H+ <=> Nitrous oxide + 2 Ferricytochrome c + H2O (R00294, EC 1.7.2.5)
- 2 Nitric oxide + NADH + H+ <=> Nitrous oxide + NAD+ + H2O (R02492, EC 1.7.1.14)
- Nitrogen + 2 Ferricytochrome c + H2O <=> Nitrous oxide + 2 Ferrocytochrome c + 2 H+ (R02804, EC 1.7.2.4)
- 2 Nitric oxide + Menaquinol <=> Nitrous oxide + Menaquinone + H2O (R09445, EC 1.7.5.2)
- 2 Nitric oxide + NADPH + H+ <=> Nitrous oxide + NADP+ + H2O (R09446, EC 1.7.1.14)
- Nitric oxide + Azide <=> Nitrous oxide + Nitrogen (R09808, EC 1.7.1.14)
- Nitric oxide + Ammonia <=> Nitrous oxide + H2O (R09809, EC 1.7.1.14)

Pathways:
- Nitrogen metabolism (map00910)
- Metabolic pathways (map01100)
- Microbial metabolism in diverse environments (map01120)
- Nitrogen cycle (map01310)

Modules:
- Denitrification, nitrate => nitrogen (M00529)

Comment:
- Same as: D00102

Cross-references:
- CAS: 10024-97-2
- PubChem: 4143
- ChEBI: 17045
- PDB-CCD: N2O[PDBj]
- J-GLOBAL: J98.245H
